Engineering Escherichia coli for autoinducible production of L-valine: An example of an artificial positive feedback loop in amino acid biosynthesis
Engineering Escherichia coli for autoinducible production of L-valine: An example of an artificial positive feedback loop in amino acid biosynthesis. Natalia V. Geraskina, et al. PLoS One. 2019;14(4):e0215777. PMC6483228, F3

a) Native regulation. Negative feedback control: inhibition of AHAS I (IlvBN) activity by the pathway end product, L- valine. Positive control: AL induces its own utilization by KARI (IlvC). b) Autoinducible positive feedback module. Elimination of feedback control by protein modification (IlvBNfbr). Positive feedback loop: autoinducibility of AL synthesis due to the replacement of ilvBNfbrregulatory region with an ilvY-PilvC unit. Accumulation of AL leads to the activation of transcription from PilvC and increased AHAS synthesis. Thus, AL activates its own synthesis and utilization.
